Pathway: chlorophyll biosynthesis (light-independent)
Organism: Porphyra purpurea (Red seaweed) (Ulva purpurea)

Class: Porphyrin-containing compound metabolism

Member: Magnesium-protoporphyrin IX monomethyl ester [oxidative] cyclase, gene acsF, UniProt P51277, EC 1.14.13.81
  Mg-protoporphyrin IX 13-monomethyl ester + 3 NADPH + 3 O2 + 2 H(+) = 3,8-divinyl protochlorophyllide a + 3 NADP(+) + 5 H2O [RHEA:33235]
  Cofactors: Fe cation
  Location: Plastid, chloroplast
  Function: Catalyzes the formation of the isocyclic ring in chlorophyll biosynthesis. Mediates the cyclase reaction, which results in the formation of divinylprotochlorophyllide (Pchlide) characteristic of all chlorophylls from magnesium-protoporphyrin IX 13-monomethyl ester (MgPMME).
  Evidence for the pathway: by sequence model
Member: Light-independent protochlorophyllide reductase subunit B, gene chlB, UniProt P51278, EC 1.3.7.7
  chlorophyllide a + oxidized 2[4Fe-4S]-[ferredoxin] + 2 ADP + 2 phosphate = protochlorophyllide a + reduced 2[4Fe-4S]-[ferredoxin] + 2 ATP + 2 H2O [RHEA:28202]
  Cofactors: [4Fe-4S] cluster
  Location: Plastid, chloroplast
  Evidence for the pathway: by sequence model
Member: Light-independent protochlorophyllide reductase iron-sulfur ATP-binding protein, gene chlL, UniProt P51187, EC 1.3.7.7
  chlorophyllide a + oxidized 2[4Fe-4S]-[ferredoxin] + 2 ADP + 2 phosphate = protochlorophyllide a + reduced 2[4Fe-4S]-[ferredoxin] + 2 ATP + 2 H2O [RHEA:28202]
  Cofactors: [4Fe-4S] cluster
  Location: Plastid, chloroplast
  Evidence for the pathway: by sequence model
Member: Light-independent protochlorophyllide reductase subunit N, gene chlN, UniProt P51188, EC 1.3.7.7
  chlorophyllide a + oxidized 2[4Fe-4S]-[ferredoxin] + 2 ADP + 2 phosphate = protochlorophyllide a + reduced 2[4Fe-4S]-[ferredoxin] + 2 ATP + 2 H2O [RHEA:28202]
  Cofactors: [4Fe-4S] cluster
  Location: Plastid, chloroplast
  Evidence for the pathway: by sequence model
